N-n-propylnorapomorphine
Rattus norvegicus, Comparative Toxicogenomics Database, MeSH C009074

N-n-propylnorapomorphine results in increased expression of protein:
- ABCB1 (PMID 9111066)

N-n-propylnorapomorphine results in increased activity of promoter:
- Abcb1b (PMID 9111066)

N-n-propylnorapomorphine results in increased expression of mRNA:
- Abcb1b (PMID 9111066)

N-n-propylnorapomorphine binds to protein:
- Drd2 (PMID 6149133)

Interactions in context:
- Clozapine inhibits the reaction [N-n-propylnorapomorphine results in increased expression of ABCB1 protein] (PMID 9111066)
- Spiperone inhibits the reaction [N-n-propylnorapomorphine results in increased expression of ABCB1 protein] (PMID 9111066)
- Clozapine inhibits the reaction [N-n-propylnorapomorphine results in increased activity of ABCB1B promoter] (PMID 9111066)
- eticlopride inhibits the reaction [N-n-propylnorapomorphine results in increased activity of ABCB1B promoter] (PMID 9111066)
- Spiperone inhibits the reaction [N-n-propylnorapomorphine results in increased activity of ABCB1B promoter] (PMID 9111066)
- DRD2 protein affects the reaction [N-n-propylnorapomorphine analog results in decreased transport of Barium] (PMID 11124974)
- Remoxipride inhibits the reaction [N-n-propylnorapomorphine binds to DRD2 protein] (PMID 6149133)
